probable glutathione S-transferase (PA1185); also called yfcG

Organism: Pseudomonas aeruginosa PAO1
Location: Cytoplasmic
Specific function: protein binding

Gene Ontology
Function: protein binding